A lipid-related gene of Macaca mulatta (LIPID MAPS Proteome Database).

KEGG pathways: Other glycan degradation; Sphingolipid metabolism
GO function: exo-alpha-(2->3)-sialidase activity (IEA)
GO process: ganglioside catabolic process (IEA); oligosaccharide catabolic process (IEA)
Domains: Sialidase family; Sialidase-2; Sialidases

The entry described above is NEU2, sialidase 2 (cytosolic sialidase) (Macaca mulatta).